A KEGG ortholog group

[Functional classification]
  KEGG Orthology (KO) > Brite Hierarchies > Protein families: signaling and cellular processes > Lectins
  Lectins > C-Type lectins > NK cell receptors

Name of this ortholog: killer cell lectin-like receptor subfamily G member 1
KEGG ortholog K10076
Symbol: KLRG1

[Genes in model organisms]
  Homo sapiens (human): KLRG1
  Mus musculus (house mouse): Klrg1
  Rattus norvegicus (rat): Klrg1

[References]
  Lamers MB et al. Human MAFA has alternatively spliced variants. Biochim Biophys Acta 1399:209-12 (1998) PMID:9765598
  Li Y et al. Structure of natural killer cell receptor KLRG1 bound to E-cadherin reveals basis for MHC-independent missing self recognition. Immunity 31:35-46 (2009) doi:10.1016/j.immuni.2009.04.019
